Carbaryl
Carassius auratus, Comparative Toxicogenomics Database, MeSH D012721

Carbaryl results in decreased activity of protein:
- ACHE (PMID 15041264)
